Organism: Homo sapiens
Source: CollecTRI
Content: signed transcription factor to target gene interactions collected from curated and text-mined resources

Targets with no sign in the literature, counted as activated by default (10):
- AFM (afamin): ExTRI; PMID 16412700
- CDKN1A (cyclin dependent kinase inhibitor 1A): ExTRI; PMID 19773351
- CDX4 (caudal type homeobox 4): ExTRI; PMID 18046332
- LPL (lipoprotein lipase): ExTRI; PMID 18974273
- MAPK8 (mitogen-activated protein kinase 8): ExTRI; PMID 19932085
- PAM (peptidylglycine alpha-amidating monooxygenase): ExTRI; PMID 11971135
- POLI (DNA polymerase iota): ExTRI; PMID 16721357
- TBP (TATA-box binding protein): ExTRI; PMID 15345743
- TXN (thioredoxin): ExTRI; PMID 15537450, 16269462
- TXNIP (thioredoxin interacting protein): ExTRI; PMID 19351825, 19932085

Transcription factor: TBPL2 (TATA-box binding protein like 2)
